perfluorooctanoic acid (part 3 of 4)
Mus musculus, Comparative Toxicogenomics Database, MeSH C023036

- [perfluorooctanoic acid co-treated with perfluorooctane sulfonic acid co-treated with ammonium 2,3,3,3-tetrafluoro-2-(heptafluoropropoxy)-propanoate co-treated with perfluorobutanesulfonic acid] results in increased expression of LATS1 protein (PMID 39141488)
- [perfluorooctanoic acid co-treated with perfluorooctane sulfonic acid co-treated with ammonium 2,3,3,3-tetrafluoro-2-(heptafluoropropoxy)-propanoate co-treated with perfluorobutanesulfonic acid] results in increased expression of LATS2 mRNA (PMID 39141488)
- [perfluorooctanoic acid co-treated with perfluorooctane sulfonic acid co-treated with ammonium 2,3,3,3-tetrafluoro-2-(heptafluoropropoxy)-propanoate co-treated with perfluorobutanesulfonic acid] results in decreased secretion of LHB protein (PMID 39141488)
- [perfluorooctanoic acid co-treated with perfluorooctane sulfonic acid co-treated with ammonium 2,3,3,3-tetrafluoro-2-(heptafluoropropoxy)-propanoate co-treated with perfluorobutanesulfonic acid] results in increased secretion of LHB protein (PMID 39141488)
- PPARA gene mutant form inhibits the reaction [perfluorooctanoic acid results in increased expression of LIPG mRNA] (PMID 28049043)
- Dietary Fats, Unsaturated inhibits the reaction [perfluorooctanoic acid results in increased expression of LPL mRNA] (PMID 23626681)
- PPARA gene mutant form inhibits the reaction [perfluorooctanoic acid results in increased expression of LPL mRNA] (PMID 28049043)
- PPARA protein inhibits the reaction [perfluorooctanoic acid results in increased expression of LSS mRNA] (PMID 20936131)
- PPARA protein affects the reaction [perfluorooctanoic acid results in increased expression of MAP1LC3A mRNA] (PMID 21318169)
- PPARA protein promotes the reaction [perfluorooctanoic acid results in decreased expression of MBL2 mRNA] (PMID 18467677)
- [perfluorooctanoic acid co-treated with Dietary Fats, Unsaturated] results in increased expression of MGST2 mRNA (PMID 23626681)
- PPARA promotes the reaction [perfluorooctanoic acid results in decreased expression of MGST2 mRNA] (PMID 20118188)
- [perfluorooctanoic acid co-treated with Dietary Fats, Unsaturated] results in increased expression of MGST3 mRNA (PMID 23626681)
- PPARA promotes the reaction [perfluorooctanoic acid results in decreased expression of MGST3 mRNA] (PMID 20118188)
- Verteporfin inhibits the reaction [perfluorooctanoic acid results in increased expression of MKI67 protein] (PMID 36152675)
- PPARA gene mutant form inhibits the reaction [perfluorooctanoic acid results in increased expression of MOGAT1 mRNA] (PMID 32822737)
- PPARA promotes the reaction [perfluorooctanoic acid results in decreased expression of MPO mRNA] (PMID 20118188)
- PPARA promotes the reaction [perfluorooctanoic acid results in increased expression of MT2 mRNA] (PMID 20118188)
- [perfluorooctanoic acid co-treated with Dietary Fats] results in increased expression of MYC mRNA (PMID 30711707)
- PPARA protein affects the reaction [perfluorooctanoic acid results in increased expression of NAGK mRNA] (PMID 28558994)
- PPARA protein inhibits the reaction [perfluorooctanoic acid results in decreased expression of NDUFB11 mRNA] (PMID 20936131)
- PPARA protein inhibits the reaction [perfluorooctanoic acid results in decreased expression of NDUFB2 mRNA] (PMID 20936131)
- PPARA protein promotes the reaction [perfluorooctanoic acid results in decreased expression of NDUFB2 mRNA] (PMID 20936131)
- PPARA protein inhibits the reaction [perfluorooctanoic acid results in decreased expression of NDUFB3 mRNA] (PMID 20936131)
- PPARA protein inhibits the reaction [perfluorooctanoic acid results in decreased expression of NDUFB6 mRNA] (PMID 20936131)
- PPARA protein inhibits the reaction [perfluorooctanoic acid results in decreased expression of NDUFB7 mRNA] (PMID 20936131)
- PPARA protein inhibits the reaction [perfluorooctanoic acid results in decreased expression of NDUFB9 mRNA] (PMID 20936131)
- PPARA protein promotes the reaction [perfluorooctanoic acid results in increased expression of NDUFC1 mRNA] (PMID 20936131)
- PPARA protein inhibits the reaction [perfluorooctanoic acid results in decreased expression of NDUFC2 mRNA] (PMID 20936131)
- PPARA protein inhibits the reaction [perfluorooctanoic acid results in decreased expression of NDUFS5 mRNA] (PMID 20936131)
- PPARA protein inhibits the reaction [perfluorooctanoic acid results in decreased expression of NDUFS6 mRNA] (PMID 20936131)
- PPARA protein promotes the reaction [perfluorooctanoic acid results in increased expression of NDUFS7 mRNA] (PMID 20936131)
- PPARA protein inhibits the reaction [perfluorooctanoic acid results in decreased expression of NDUFV2 mRNA] (PMID 20936131)
- NFE2L2 gene mutant form results in increased susceptibility to perfluorooctanoic acid (PMID 33812015)
- PPARA protein affects the reaction [perfluorooctanoic acid results in increased expression of NFE2L2 mRNA] (PMID 18281256)
- 7-methyl-5-(1-((3-(trifluoromethyl)phenyl)acetyl)-2,3-dihydro-1H-indol-5-yl)-7H-pyrrolo(2,3-d)pyrimidin-4-amine inhibits the reaction [perfluorooctanoic acid results in increased expression of NQO1 mRNA] (PMID 32578922)
- [perfluorooctanoic acid co-treated with Dietary Fats, Unsaturated] results in increased expression of NQO1 mRNA (PMID 23626681)
- NR1H3 gene mutant form results in increased susceptibility to perfluorooctanoic acid (PMID 25949234)
- PPARA gene mutant form promotes the reaction [perfluorooctanoic acid results in increased expression of NR1H3 mRNA] (PMID 25949234)
- Dietary Fats promotes the reaction [perfluorooctanoic acid results in increased expression of NR1I2 mRNA] (PMID 30711707)
- PPARA protein promotes the reaction [perfluorooctanoic acid results in increased expression of NR1I2 mRNA] (PMID 18281256)
- PPARA gene mutant form inhibits the reaction [perfluorooctanoic acid results in increased expression of NR1I3 mRNA] (PMID 32822737)
- PPARA protein promotes the reaction [perfluorooctanoic acid results in increased expression of NR1I3 mRNA] (PMID 18281256)
- PPARA protein promotes the reaction [perfluorooctanoic acid results in decreased expression of ORM2 mRNA] (PMID 18467677)
- [perfluorooctanoic acid results in increased susceptibility to OVAL protein] which results in increased secretion of Histamine (PMID 27682001)
- [perfluorooctanoic acid results in increased susceptibility to OVAL protein] which results in increased secretion of TNF protein (PMID 27682001)
- PARA protein inhibits the reaction [perfluorooctanoic acid results in increased expression of SAA3 mRNA] (PMID 18467677)
- Estradiol inhibits the reaction [perfluorooctanoic acid results in decreased expression of PCNA protein] (PMID 22414604)
- Estradiol promotes the reaction [Progesterone inhibits the reaction [perfluorooctanoic acid results in decreased expression of PCNA protein]] (PMID 22414604)
- Progesterone inhibits the reaction [perfluorooctanoic acid results in decreased expression of PCNA protein] (PMID 22414604)
- Progesterone promotes the reaction [Estradiol inhibits the reaction [perfluorooctanoic acid results in decreased expression of PCNA protein]] (PMID 22414604)
- Dietary Fats, Unsaturated inhibits the reaction [perfluorooctanoic acid results in increased expression of PDHA1 mRNA] (PMID 23626681)
- PPARA protein affects the reaction [perfluorooctanoic acid results in decreased expression of PDIA5 mRNA] (PMID 21318169)
- Dietary Fats, Unsaturated inhibits the reaction [perfluorooctanoic acid results in increased expression of PDK1 mRNA] (PMID 23626681)
- PPARA gene mutant form inhibits the reaction [perfluorooctanoic acid affects the expression of PDK4 mRNA] (PMID 32822737)
- PPARA protein promotes the reaction [perfluorooctanoic acid results in increased expression of PDK4 mRNA] (PMID 18467677)
- PPARA protein affects the reaction [perfluorooctanoic acid results in increased expression of PDX1 mRNA] (PMID 32534105)
- Dietary Fats, Unsaturated inhibits the reaction [perfluorooctanoic acid results in increased expression of PECR mRNA] (PMID 23626681)
- PPARA protein promotes the reaction [perfluorooctanoic acid results in increased expression of PEX11A mRNA] (PMID 18467677, 20936131)
- PPARA protein promotes the reaction [perfluorooctanoic acid results in increased expression of PEX19 mRNA] (PMID 18467677, 20936131)
- Dietary Fats, Unsaturated inhibits the reaction [perfluorooctanoic acid results in increased expression of PGM2 mRNA] (PMID 23626681)
- Dietary Fats, Unsaturated inhibits the reaction [perfluorooctanoic acid results in increased expression of PGM3 mRNA] (PMID 23626681)
- Dietary Fats, Unsaturated promotes the reaction [perfluorooctanoic acid results in increased expression of PKLR mRNA] (PMID 23626681)
- [perfluorooctanoic acid co-treated with Dietary Fats, Unsaturated] results in decreased expression of PKLR mRNA (PMID 23626681)
- PPARA promotes the reaction [perfluorooctanoic acid results in increased expression of PKLR mRNA] (PMID 20118188)
- PPARA gene mutant form inhibits the reaction [perfluorooctanoic acid results in increased expression of PLIN2 mRNA] (PMID 32822737)
- PPARA protein promotes the reaction [perfluorooctanoic acid results in increased expression of PMVK mRNA] (PMID 18467677)
- [perfluorooctanoic acid co-treated with Dietary Fats, Unsaturated] results in decreased expression of PON1 mRNA (PMID 23626681)
- PPARA promotes the reaction [perfluorooctanoic acid results in increased expression of PON1 mRNA] (PMID 20118188)
- PPARA promotes the reaction [perfluorooctanoic acid results in increased expression of PON2 mRNA] (PMID 20118188)
- PPARA protein promotes the reaction [perfluorooctanoic acid results in increased expression of POR mRNA] (PMID 18467677)
- MK-886 inhibits the reaction [perfluorooctanoic acid results in increased activity of PPARA protein] (PMID 17047030)
- perfluorooctanoic acid binds to and results in increased activity of PPARA protein (PMID 16731579, 20637823)
- [perfluorooctanoic acid co-treated with perfluorohexanesulfonic acid] results in increased expression of PPARA mRNA (PMID 24374136)
- [perfluorooctanoic acid co-treated with perfluorohexanoic acid] results in increased expression of PPARA mRNA (PMID 24374136)
- [perfluorooctanoic acid co-treated with perfluoro-n-nonanoic acid] results in increased expression of PPARA mRNA (PMID 24374136)
- [perfluorooctanoic acid co-treated with perfluorooctane sulfonic acid] results in increased expression of PPARA mRNA (PMID 24374136)
- PPARA affects the reaction [perfluorooctanoic acid results in decreased abundance of Testosterone] (PMID 21712084)
- PPARA gene mutant form affects the susceptibility to perfluorooctanoic acid (PMID 30685356)
- PPARA gene mutant form inhibits the reaction [perfluorooctanoic acid results in decreased expression of STAR protein] (PMID 22414604)
- PPARA gene mutant form inhibits the reaction [perfluorooctanoic acid results in increased expression of VNN1 mRNA] (PMID 32822737)
- PPARA promotes the reaction [perfluorooctanoic acid results in increased expression of SNN mRNA] (PMID 20118188)
- PPARA promotes the reaction [perfluorooctanoic acid results in increased expression of SRD5A2 mRNA] (PMID 20118188)
- PPARA protein affects the reaction [perfluorooctanoic acid results in decreased expression of PPIB mRNA] (PMID 21318169)
- PPARA protein affects the reaction [perfluorooctanoic acid results in decreased expression of SAE1 mRNA] (PMID 21318169)
- PPARA protein affects the reaction [perfluorooctanoic acid results in decreased expression of SULT1A1 mRNA] (PMID 21318169)
- PPARA protein affects the reaction [perfluorooctanoic acid results in increased expression of PSMA1 mRNA] (PMID 21318169)
- PPARA protein affects the reaction [perfluorooctanoic acid results in increased expression of PSMA5 mRNA] (PMID 21318169)
- PPARA protein affects the reaction [perfluorooctanoic acid results in increased expression of PSMA7 mRNA] (PMID 21318169)
- PPARA protein affects the reaction [perfluorooctanoic acid results in increased expression of PSMB3 mRNA] (PMID 21318169)
- PPARA protein affects the reaction [perfluorooctanoic acid results in increased expression of PSMB4 mRNA] (PMID 21318169)
- PPARA protein affects the reaction [perfluorooctanoic acid results in increased expression of PSMC4 mRNA] (PMID 21318169)
- PPARA protein affects the reaction [perfluorooctanoic acid results in increased expression of PSMD14 mRNA] (PMID 21318169)
- PPARA protein affects the reaction [perfluorooctanoic acid results in increased expression of PSMD4 mRNA] (PMID 21318169)
- PPARA protein affects the reaction [perfluorooctanoic acid results in increased expression of TMTC2 mRNA] (PMID 28558994)
- PPARA protein affects the reaction [perfluorooctanoic acid results in increased expression of TREH mRNA] (PMID 28558994)
- PPARA protein affects the reaction [perfluorooctanoic acid results in increased expression of ZEB2 mRNA] (PMID 32534105)
- PPARA protein affects the susceptibility to perfluorooctanoic acid (PMID 21318169)
- PPARA protein inhibits the reaction [perfluorooctanoic acid results in decreased expression of PSMB10 mRNA] (PMID 18467677)
- PPARA protein inhibits the reaction [perfluorooctanoic acid results in decreased expression of UQCR10 mRNA] (PMID 20936131)
- PPARA protein inhibits the reaction [perfluorooctanoic acid results in decreased expression of UQCRC2 mRNA] (PMID 20936131)
- PPARA protein inhibits the reaction [perfluorooctanoic acid results in increased expression of PPARG mRNA] (PMID 18281256)
- PPARA protein inhibits the reaction [perfluorooctanoic acid results in increased expression of S100A8 mRNA] (PMID 18281256)
- PPARA protein inhibits the reaction [perfluorooctanoic acid results in increased expression of SAA3 mRNA] (PMID 20936131)
- PPARA protein promotes the reaction [perfluorooctanoic acid results in decreased expression of PSMB8 mRNA] (PMID 18467677)
- PPARA protein promotes the reaction [perfluorooctanoic acid results in decreased expression of SERPINA1 mRNA] (PMID 18467677)
- PPARA protein promotes the reaction [perfluorooctanoic acid results in decreased expression of SERPIND1 mRNA] (PMID 18467677)
- PPARA protein promotes the reaction [perfluorooctanoic acid results in decreased expression of SERPINF2 mRNA] (PMID 18467677)
- PPARA protein promotes the reaction [perfluorooctanoic acid results in decreased expression of SULT1A1 mRNA] (PMID 18467677)
- PPARA protein promotes the reaction [perfluorooctanoic acid results in decreased expression of UGT2B17 mRNA] (PMID 18467677)
- PPARA protein promotes the reaction [perfluorooctanoic acid results in increased expression of PSMA5 mRNA] (PMID 18467677)
- PPARA protein promotes the reaction [perfluorooctanoic acid results in increased expression of PSMA7 mRNA] (PMID 18467677)
- PPARA protein promotes the reaction [perfluorooctanoic acid results in increased expression of PSMB4 mRNA] (PMID 18467677)
- PPARA protein promotes the reaction [perfluorooctanoic acid results in increased expression of PSMB5 mRNA] (PMID 18467677)
- PPARA protein promotes the reaction [perfluorooctanoic acid results in increased expression of PSMB6 mRNA] (PMID 18467677)
- PPARA protein promotes the reaction [perfluorooctanoic acid results in increased expression of PSMD4 mRNA] (PMID 18467677)
- PPARA protein promotes the reaction [perfluorooctanoic acid results in increased expression of PXMP4 mRNA] (PMID 18467677)
- PPARA protein promotes the reaction [perfluorooctanoic acid results in increased expression of SERPINE1 mRNA] (PMID 18467677, 20936131)
- PPARA protein promotes the reaction [perfluorooctanoic acid results in increased expression of SLC25A20 mRNA] (PMID 18467677)
- PPARA protein promotes the reaction [perfluorooctanoic acid results in increased expression of SLC27A1 mRNA] (PMID 18467677, 20936131)
- PPARA protein promotes the reaction [perfluorooctanoic acid results in increased expression of SLC27A2 mRNA] (PMID 18467677)
- PPARA protein promotes the reaction [perfluorooctanoic acid results in increased expression of SLC27A4 mRNA] (PMID 18467677)
- PPARA protein promotes the reaction [perfluorooctanoic acid results in increased expression of UQCR11 mRNA] (PMID 20936131)
- PPARA protein promotes the reaction [perfluorooctanoic acid results in increased expression of UQCRQ mRNA] (PMID 20936131)
- PPARA protein results in increased susceptibility to perfluorooctanoic acid (PMID 12034374, 17488742, 23143925)
- PPARA results in increased susceptibility to perfluorooctanoic acid (PMID 21712084, 22414604)
- perfluorooctanoic acid binds to and results in increased activity of PPARB protein (PMID 16731579)
- [perfluorooctane sulfonic acid co-treated with perfluorooctanoic acid co-treated with perfluoro-n-nonanoic acid co-treated with perfluorohexanesulfonic acid co-treated with ammonium 2,3,3,3-tetrafluoro-2-(heptafluoropropoxy)-propanoate] results in increased expression of PPARG mRNA (PMID 39111555)
- perfluorooctanoic acid binds to and results in increased activity of PPARG protein (PMID 16731579, 33049310)
- Dietary Fats, Unsaturated promotes the reaction [perfluorooctanoic acid results in increased expression of PRPS2 mRNA] (PMID 23626681)
- Quercetin inhibits the reaction [perfluorooctanoic acid results in increased expression of PTGS2 protein] (PMID 26054880)
- Dietary Fats, Unsaturated inhibits the reaction [perfluorooctanoic acid results in increased expression of RBKS mRNA] (PMID 23626681)
- perfluorooctanoic acid binds to and results in increased activity of RXRA protein (PMID 16731579)
- RXRA protein results in increased susceptibility to perfluorooctanoic acid (PMID 17259670)
- [perfluorooctanoic acid co-treated with perfluorooctane sulfonic acid co-treated with ammonium 2,3,3,3-tetrafluoro-2-(heptafluoropropoxy)-propanoate co-treated with perfluorobutanesulfonic acid] results in increased expression of SCARB1 mRNA (PMID 39141488)
- Dietary Fats, Unsaturated inhibits the reaction [perfluorooctanoic acid results in increased expression of SDHA mRNA] (PMID 23626681)
- Dietary Fats, Unsaturated inhibits the reaction [perfluorooctanoic acid results in increased expression of SLC27A1 mRNA] (PMID 23626681)
- Dietary Fats, Unsaturated promotes the reaction [perfluorooctanoic acid results in increased expression of SLC27A4 mRNA] (PMID 23626681)
- Dietary Fats, Unsaturated promotes the reaction [perfluorooctanoic acid results in increased expression of SLC27A5 mRNA] (PMID 23626681)
- [perfluorooctanoic acid co-treated with Dietary Fats, Unsaturated] results in decreased expression of SMARCAL1 mRNA (PMID 23626681)
- 1,2-Dihydroxybenzene-3,5-Disulfonic Acid Disodium Salt inhibits the reaction [perfluorooctanoic acid results in increased expression of SOD1 mRNA] (PMID 32578922)
- 4-phenylbutyric acid inhibits the reaction [perfluorooctanoic acid results in increased expression of SOD1 mRNA] (PMID 32578922)
- 7-methyl-5-(1-((3-(trifluoromethyl)phenyl)acetyl)-2,3-dihydro-1H-indol-5-yl)-7H-pyrrolo(2,3-d)pyrimidin-4-amine inhibits the reaction [perfluorooctanoic acid results in increased expression of SOD1 mRNA] (PMID 32578922)
- Acetylcysteine inhibits the reaction [perfluorooctanoic acid results in increased expression of SOD1 mRNA] (PMID 32578922)
- [perfluorooctane sulfonic acid co-treated with perfluorooctanoic acid co-treated with perfluorohexanesulfonic acid co-treated with perfluorodecanoic acid co-treated with perfluoro-n-heptanoic acid co-treated with perfluoroundecanoic acid co-treated with perfluoro-n-nonanoic acid] results in decreased expression of SOD1 mRNA (PMID 39933620)
- 7-methyl-5-(1-((3-(trifluoromethyl)phenyl)acetyl)-2,3-dihydro-1H-indol-5-yl)-7H-pyrrolo(2,3-d)pyrimidin-4-amine inhibits the reaction [perfluorooctanoic acid results in increased expression of SOD2 mRNA] (PMID 32578922)
- [perfluorooctanoic acid co-treated with Dietary Fats, Unsaturated] results in decreased expression of SRD5A1 mRNA (PMID 23626681)
- Dietary Fats, Unsaturated promotes the reaction [perfluorooctanoic acid results in increased expression of SRD5A2 mRNA] (PMID 23626681)
- [perfluorooctanoic acid co-treated with Dietary Fats, Unsaturated] results in decreased expression of SRD5A2 mRNA (PMID 23626681)
- [perfluorooctanoic acid co-treated with Dietary Fats] results in increased expression of SREBF1 mRNA (PMID 30711707)
- [perfluorooctanoic acid co-treated with perfluorooctane sulfonic acid co-treated with ammonium 2,3,3,3-tetrafluoro-2-(heptafluoropropoxy)-propanoate co-treated with perfluorobutanesulfonic acid] results in increased expression of SREBF1 mRNA (PMID 39141488)
- Dietary Fats, Unsaturated inhibits the reaction [perfluorooctanoic acid results in increased expression of SUCLG1 mRNA] (PMID 23626681)
- [perfluoro-n-nonanoic acid co-treated with perfluorodecanoic acid co-treated with perfluoroundecanoic acid co-treated with perfluorododecanoic acid co-treated with perfluorooctanoic acid co-treated with perfluorooctane sulfonic acid] results in decreased expression of TH mRNA (PMID 34371090)
- perfluorooctanoic acid promotes the reaction [Dietary Fats results in increased expression of TIMP1 mRNA] (PMID 30711707)
- [perfluorooctanoic acid co-treated with perfluorooctane sulfonic acid co-treated with perfluoro-n-nonanoic acid co-treated with perfluorohexanesulfonic acid co-treated with ammonium 2,3,3,3-tetrafluoro-2-(heptafluoropropoxy)-propanoate] affects the expression of TMPRSS2 mRNA (PMID 36270329)
- Dietary Fats, Unsaturated promotes the reaction [perfluorooctanoic acid results in increased expression of TNF mRNA] (PMID 23626681)
- lipopolysaccharide, E coli O55-B5 promotes the reaction [perfluorooctanoic acid affects the expression of TNF protein] (PMID 19540903)
- [perfluorooctanoic acid co-treated with Dietary Fats] results in increased expression of TNF mRNA (PMID 30711707)
- perfluorooctanoic acid results in increased expression of and results in increased activity of UCP1 protein (PMID 26001964)
- UCP1 gene mutant form affects the susceptibility to perfluorooctanoic acid (PMID 26001964)
- 2-aminoethoxydiphenyl borate inhibits the reaction [perfluorooctanoic acid results in increased expression of XBP1 mRNA alternative form] (PMID 32578922)
- 7-methyl-5-(1-((3-(trifluoromethyl)phenyl)acetyl)-2,3-dihydro-1H-indol-5-yl)-7H-pyrrolo(2,3-d)pyrimidin-4-amine inhibits the reaction [perfluorooctanoic acid results in increased expression of XBP1 mRNA alternative form] (PMID 32578922)
- Dantrolene inhibits the reaction [perfluorooctanoic acid results in increased expression of XBP1 mRNA alternative form] (PMID 32578922)
- [perfluorooctanoic acid co-treated with perfluorooctane sulfonic acid co-treated with ammonium 2,3,3,3-tetrafluoro-2-(heptafluoropropoxy)-propanoate co-treated with perfluorobutanesulfonic acid] results in increased expression of YAP1 mRNA (PMID 39141488)
- [perfluorooctanoic acid co-treated with perfluorooctane sulfonic acid co-treated with ammonium 2,3,3,3-tetrafluoro-2-(heptafluoropropoxy)-propanoate co-treated with perfluorobutanesulfonic acid] results in increased expression of YAP1 protein (PMID 39141488)

Effects on cell and tissue processes:
- perfluorooctanoic acid affects androgen biosynthetic process, in Leydig Cells, Cell Line, Tumor (PMID 30508572)
- [perfluorooctanoic acid affects androgen biosynthetic process] which affects the secretion of Testosterone, in Leydig Cells, Cell Line, Tumor (PMID 30508572)
- perfluorooctanoic acid results in decreased antral ovarian follicle growth, in Ovarian Follicle (PMID 35104888)
- perfluorooctanoic acid results in increased apoptotic process, in Liver (PMID 26054880)
- perfluorooctanoic acid results in increased apoptotic process, in Leydig Cells, Cell Line (PMID 37044272)
- Quercetin inhibits the reaction [perfluorooctanoic acid results in increased apoptotic process], in Liver (PMID 26054880)
- [perfluorooctane sulfonic acid co-treated with perfluorooctanoic acid co-treated with perfluorohexanesulfonic acid co-treated with perfluorodecanoic acid co-treated with perfluoro-n-heptanoic acid co-treated with perfluoroundecanoic acid co-treated with perfluoro-n-nonanoic acid] affects ATP metabolic process, in Granulosa Cells, Cells, Cultured, Mitochondria (PMID 39933620)
- [[perfluorooctane sulfonic acid co-treated with perfluorooctanoic acid co-treated with perfluorohexanesulfonic acid co-treated with perfluorodecanoic acid co-treated with perfluoro-n-heptanoic acid co-treated with perfluoroundecanoic acid co-treated with perfluoro-n-nonanoic acid] affects ATP metabolic process] which results in decreased abundance of Adenosine Triphosphate, in Granulosa Cells, Cells, Cultured, Mitochondria (PMID 39933620)
- [perfluorooctanoic acid affects immune response] which results in decreased B cell proliferation, in Spleen, B-Lymphocytes (PMID 31904477)
- perfluorooctanoic acid results in decreased B cell proliferation, in Spleen (PMID 31904477)
- perfluorooctanoic acid affects bile acid metabolic process, in Liver (PMID 36436258)
- perfluorooctanoic acid results in decreased C-5 methylation of cytosine, in Liver (PMID 32320774)
- perfluorooctanoic acid results in increased cAMP biosynthetic process, in Liver (PMID 28947262)
- perfluorooctanoic acid results in decreased carnitine shuttle, in Leydig Cells, Cell Line, Tumor (PMID 30508572)
- perfluorooctanoic acid results in decreased cell-cell adhesion, in Brain, Tumor Cells, Cultured (PMID 23948355)
- perfluorooctanoic acid affects cell cycle, in Cerebral Cortex (PMID 40347494)
- perfluorooctanoic acid results in decreased cell growth, in Leydig Cells, Cell Line, Tumor (PMID 29721586)
- perfluorooctanoic acid results in decreased cell population proliferation, in Leydig Cells, Cell Line (PMID 37044272)
- perfluorooctanoic acid results in decreased cell population proliferation, in Embryo, Mammalian, Stem Cells, Cells, Cultured (PMID 35678645)
- perfluorooctanoic acid results in decreased cell proliferation in forebrain, in Cerebral Cortex (PMID 40347494)
- perfluorooctanoic acid affects cellular calcium ion homeostasis, in Pancreas, Acinar Cells, Cell Line (PMID 32578922)
- [perfluorooctanoic acid co-treated with perfluorooctane sulfonic acid co-treated with perfluorohexanesulfonic acid co-treated with Dietary Fats] affects cellular lipid metabolic process, in Liver (PMID 34464680)
- [[perfluorooctanoic acid co-treated with perfluorooctane sulfonic acid co-treated with perfluorohexanesulfonic acid co-treated with Dietary Fats] affects cellular lipid metabolic process] which results in increased abundance of Lipids, in Liver (PMID 34464680)
- perfluorooctanoic acid affects cellular metabolic process, in 3T3-L1 Cells, Fibroblasts (PMID 29094436)
- perfluorooctanoic acid affects cellular metabolic process, in Pancreas, Cell Line, Tumor (PMID 36613676)
- perfluorooctanoic acid results in decreased cellular metabolic process, in Leydig Cells, Cell Line (PMID 37044272)
- perfluorooctanoic acid results in increased cellular response to DNA damage stimulus, in Liver (PMID 32320774)
- perfluorooctanoic acid results in decreased cerebral cortex neuron differentiation, in Cerebral Cortex, Neurons (PMID 40347494)
- perfluorooctanoic acid results in decreased cholesterol biosynthetic process, in Liver (PMID 25092180)
- perfluorooctanoic acid results in decreased cholesterol biosynthetic process, in Leydig Cells, Cell Line, Tumor (PMID 30508572)
- perfluorooctanoic acid affects cholesterol homeostasis, in Plasma (PMID 30657992)
- perfluorooctanoic acid results in decreased cholesterol homeostasis, in Serum (PMID 32822737)
- perfluorooctanoic acid inhibits the reaction [[[Dietary Fats co-treated with Cholesterol, Dietary] affects cholesterol metabolic process] which results in increased abundance of Cholesterol], in Liver (PMID 26942110)
- perfluorooctanoic acid promotes the reaction [[[Dietary Fats co-treated with Cholesterol, Dietary] affects cholesterol metabolic process] which results in increased abundance of Cholesterol], in Plasma (PMID 26942110)
- perfluorooctanoic acid promotes the reaction [[[Dietary Fats co-treated with Cholesterol, Dietary] affects cholesterol metabolic process] which results in increased abundance of Cholesterol], in Ovary (PMID 26942110)
- perfluorooctanoic acid results in increased corticosterone secretion, in Serum (PMID 29721586)
- perfluorooctanoic acid promotes the reaction [[[[OVAL protein results in increased inflammatory response to antigenic stimulus] which results in increased cytokine production involved in inflammatory response] which results in increased tumor necrosis factor production] which results in increased secretion of TNF protein], in Blood, Mast Cells (PMID 27682001)
- perfluorooctanoic acid results in increased dendritic cell proliferation, in Lymph Nodes, Dendritic Cells (PMID 31904477)
- perfluorooctanoic acid results in increased diet induced thermogenesis, in Adipose Tissue, Brown (PMID 26001964)
- Dietary Fats promotes the reaction [perfluorooctanoic acid results in increased DNA synthesis involved in DNA replication], in Liver, Hepatocytes (PMID 30711707)
- perfluorooctanoic acid results in increased DNA synthesis involved in DNA replication, in Liver, Hepatocytes (PMID 30711707)
- perfluorooctanoic acid affects drinking behavior (PMID 26001964)
